Pathway: tRNA-queuosine biosynthesis
Organism: Helicobacter pylori (strain HPAG1)

Class: tRNA modification

Member: S-adenosylmethionine:tRNA ribosyltransferase-isomerase, gene queA (HPAG1_0385), UniProt Q1CUC0, EC 2.4.99.17
  7-aminomethyl-7-carbaguanosine(34) in tRNA + S-adenosyl-L-methionine = epoxyqueuosine(34) in tRNA + adenine + L-methionine + 2 H(+) [RHEA:32155]
  Location: Cytoplasm
  Function: Transfers and isomerizes the ribose moiety from AdoMet to the 7-aminomethyl group of 7-deazaguanine (preQ1-tRNA) to give epoxyqueuosine (oQ-tRNA).
  Evidence for the pathway: by sequence model
Member: NADPH-dependent 7-cyano-7-deazaguanine reductase, gene queF (HPAG1_1339), UniProt Q1CRL6, EC 1.7.1.13
  7-aminomethyl-7-carbaguanine + 2 NADP(+) = 7-cyano-7-carbaguanine + 2 NADPH + 3 H(+) [RHEA:13409]
  Location: Cytoplasm
  Evidence for the pathway: by sequence model
Member: Queuine tRNA-ribosyltransferase, gene tgt (HPAG1_0283), UniProt Q1CUM2, EC 2.4.2.29
  7-aminomethyl-7-carbaguanine + guanosine(34) in tRNA = 7-aminomethyl-7-carbaguanosine(34) in tRNA + guanine [RHEA:24104]
  Cofactors: Zn(2+)
  Evidence for the pathway: by sequence model
